Reaction: UDP + H(+) + a 3'-(beta-D-glucopyranosyl)-2'-hydroxy-beta-oxodihydrochalcone = UDP-alpha-D-glucose + a 2'-hydroxy-beta-oxodihydrochalcone
Mass and charge balanced.
Compounds:
- UDP (MNXM1102128; chebi:58223), C9H11N2O12P2, charge -3, SMILES O=C1C=CN([C@@H]2O[C@H](COP(=O)([O-])OP(=O)([O-])[O-])[C@@H](O)[C@H]2O)C(=O)N1
- H(+) (MNXM1; mnx:PROTON), H, charge 1, SMILES [H+]
- a 3'-(beta-D-glucopyranosyl)-2'-hydroxy-beta-oxodihydrochalcone (MNXM743751; metacycM:3-C-gluc-tautomer-2-hydroxyflavanones), C21H16O10*6, charge 0, SMILES [*]C1=C([*])C([*])=C(C(=O)C([*])C(=O)C2=C(O)C([C@@H]3O[C@H](CO)[C@@H](O)[C@H](O)[C@H]3O)=C(O)C=C2O)C([*])=C1[*]
- UDP-alpha-D-glucose (MNXM1364019; chebi:58885), C15H22N2O17P2, charge -2, SMILES O=C1C=CN([C@@H]2O[C@H](COP(=O)([O-])OP(=O)([O-])O[C@H]3O[C@H](CO)[C@@H](O)[C@H](O)[C@H]3O)[C@@H](O)[C@H]2O)C(=O)N1
- a 2'-hydroxy-beta-oxodihydrochalcone (MNXM743971; metacycM:Open-tautomer-2-hydroxyflavanones), C15H6O5*6, charge 0, SMILES [*]C1=C([*])C([*])=C(C(=O)C([*])C(=O)C2=C(O)C=C(O)C=C2O)C([*])=C1[*]

The same reaction in each source database:
- MetaCyc: UDP-alpha-D-glucose + a 2'-hydroxy-beta-oxodihydrochalcone => a 3'-(beta-D-glucopyranosyl)-2'-hydroxy-beta-oxodihydrochalcone + UDP + H+

Names: 2-hydroxyflavanone C-glucosyltransferase
EC numbers: 2.4.1.360 (2-hydroxyflavanone C-glucosyltransferase)
Source identifiers: MetaCyc RXN-18732
MetaNetX MNXR164055
